Ro 19-8022
Rattus norvegicus, Comparative Toxicogenomics Database, MeSH C076809

Interactions in context:
- Ro 19-8022 binds to and results in increased activity of TSPO protein (PMID 10771294)
